MNXR158614: Acetyl Coenzyme A C-Acyltransferase

Reaction: 3-oxotetracosanoyl-CoA (MNXM1103371) + CoA (MNXM727276) = acetyl-CoA (MNXM1104266) + docosanoyl-CoA (MNXM726559)
Mass and charge balanced.
Compounds:
- 3-oxotetracosanoyl-CoA (MNXM1103371; chebi:73977), C45H76N7O18P3S, charge -4, SMILES CCCCCCCCCCCCCCCCCCCCCC(=O)CC(=O)SCCNC(=O)CCNC(=O)[C@H](O)C(C)(C)COP(=O)([O-])OP(=O)([O-])OC[C@H]1O[C@@H](N2C=NC3=C2N=CN=C3N)[C@H](O)[C@@H]1OP(=O)([O-])[O-]
- CoA (MNXM727276; chebi:57287), C21H32N7O16P3S, charge -4, SMILES CC(C)(COP(=O)([O-])OP(=O)([O-])OC[C@H]1O[C@@H](N2C=NC3=C2N=CN=C3N)[C@H](O)[C@@H]1OP(=O)([O-])[O-])[C@@H](O)C(=O)NCCC(=O)NCCS
- acetyl-CoA (MNXM1104266; chebi:57288), C23H34N7O17P3S, charge -4, SMILES CC(=O)SCCNC(=O)CCNC(=O)[C@H](O)C(C)(C)COP(=O)([O-])OP(=O)([O-])OC[C@H]1O[C@@H](N2C=NC3=C2N=CN=C3N)[C@H](O)[C@@H]1OP(=O)([O-])[O-]
- docosanoyl-CoA (MNXM726559; chebi:65059), C43H74N7O17P3S, charge -4, SMILES CCCCCCCCCCCCCCCCCCCCCC(=O)SCCNC(=O)CCNC(=O)[C@H](O)C(C)(C)COP(=O)([O-])OP(=O)([O-])OC[C@H]1O[C@@H](N2C=NC3=C2N=CN=C3N)[C@H](O)[C@@H]1OP(=O)([O-])[O-]

The same reaction in each source database:
- BiGG HMR_3065 (Acetyl Coenzyme A C-Acyltransferase): Acetyl-CoA + Docosanoyl Coenzyme A = Coenzyme A + 3-oxotetracosanoyl-CoA
- Rhea 78567: docosanoyl-CoA + acetyl-CoA = 3-oxotetracosanoyl-CoA + CoA
- VMH HMR_3065: Coenzyme A + 3-oxotetracosanoyl-CoA => Acetyl-CoA + docosanoylcoa
